Arf6 downstream pathway
Signed pathway graph from NCI-PID. Organism: Homo sapiens.
Genes (11): ARF1, ARF6, KALRN, NME1, PAK1, PIP5K1A, PLAUR, RAB11A, RAB11FIP3, RAC1, TIAM1

- ARF6/GTP activates or gives rise to (+) PAK1; ARF1/GTP; ERK1-2-active; RAC1/GDP; GM1; RhoA/GDP; PIP5K1A; PLD1-2
- ARF6/GTP promotes (+) substrate adhesion-dependent cell spreading (process); regulation of epithelial cell migration (process); cortical actin cytoskeleton organization (process); liver development (process)
- PLD1-2 activates or gives rise to (+) Phosphatidic acid
- ARF1/GDP activates or gives rise to (+) GDP; ARF1/GTP
- ARF6/GDP activates or gives rise to (+) KALRN
- ARF6/GDP suppresses (-) myoblast fusion (process)
- KALRN activates or gives rise to (+) PAK1
- Phosphatidylcholine activates or gives rise to (+) Choline; Phosphatidic acid
- Phosphatidic acid activates or gives rise to (+) PIP5K1A
- PIP5K1A promotes (+) ruffle organization (process)
- PIP5K1A suppresses (-) regulation of axonogenesis (process)
- RhoA/GTP activates or gives rise to (+) GTP; RhoA/GDP
- epithelial cell activates or gives rise to (+) RAC1/GDP
- epithelial cell activates transcription of (+) PLAUR
- RAC1/GDP activates or gives rise to (+) GDP; PAK1
- ERK1-2 activates or gives rise to (+) ERK1-2-active
- ERK1-2-active activates transcription of (+) PLAUR
- ERK1-2-active promotes (+) Tumor Cell Invasion (process)
- PLAUR activates or gives rise to (+) PAK1
- ARF6/GTP/RAB11FIP3/RAB11A is a complex of RAB11FIP3/RAB11A, ARF6/GTP
- ARF6/GTP/NME1/Tiam1 is a complex of TIAM1, NME1, ARF6/GTP
- ARF6/GTP/NME1/Tiam1 inhibits (-) PAK1
- ARF6/GTP/NME1/Tiam1 suppresses (-) regulation of calcium-dependent cell-cell adhesion (process)
- fibronectin binding activates or gives rise to (+) GM1
- GM1 activates or gives rise to (+) PAK1
- GTP activates or gives rise to (+) ARF1/GTP; GDP; PAK1
- PAK1 promotes (+) cortical actin cytoskeleton organization (process); lamellipodium assembly (process); tube morphogenesis (process)
- GDP activates or gives rise to (+) GTP; RhoA/GDP
- RhoA/GDP suppresses (-) actin filament bundle formation (process)